Integrated Stress Response, Drug Targets, and Drugs
Therapy Trial Design in Vanishing White Matter. Marjo S. van der Knaap, et al. Neurol Genet. 2022 Apr;8(2):e657. PMC8811717, F4

The ISR is activated by 4 kinases (PKR, HRI, GCN2, and PERK), each a sensor for a particular stress type. ER stress activates the unfolded protein response (UPR), which has 3 arms, mediated by PERK, ATF6, and IRE1. The PERK pathway is shared by the ISR and UPR. Activated kinases phosphorylate eIF2α, which binds and inhibits eIF2B. Pathogenic variants in EIF2B1-EIF2B5 also decrease eIF2B activity. Decreased eIF2B activity lowers overall mRNA translation and activates the activating transcription factor 4 transcription response, which has major effects on cell fates as cell death, recovery, survival, proliferation, differentiation, and maturation. GADD34 dephosphorylates eIF2α, thereby restoring eIF2B activity. C/EBP homologous protein sensitizes the ER for stress. eIF2B activators stabilize and activate eIF2B directly. Glycogen synthase kinase 3β inhibitors decrease eIF2B phosphorylation, thereby increasing its activity. Guanabenz inhibits GADD34, thereby modulating eIF2α phosphorylation and thus eIF2B activity. ER chaperones decrease ER stress. Modified from box 1, links.lww.com/NXG/A512, Scheper et al., Nat Rev 2007, with permission. eIF2B = eukaryotic initiation factor 2B; ER = endoplasmic reticulum; GADD34 = growth arrest and DNA damage protein 34; ISR = integrated stress response; UPR = unfolded protein response.

Text mining of the figure suggests these Homo sapiens genes: GSK3B, TRIB3, ATF3, ELF2, NUPR1, ATF4, ATF6, XBP1
Text mining of the figure suggests these Mus musculus genes: Gsk3b, Trib3, Atf3, Elf2, Nupr1, Atf4, Atf6, ci, Xbp1
